Complex: L-lactate dehydrogenase complex, LDHAL6B variant
Organism: Homo sapiens
Complex Portal accession: CPX-6622
Assembly: Homotetramer

Catalyzes the NAD(H)-dependent interconversion of lactate and pyruvate. Exclusively expressed in testes and preferentially converts pyruvate to lactate.

Properties: Stoichiometry inferred from its paralogue, LDHA (CPX-6573).

Gene Ontology: cytoplasm (GO:0005737); L-lactate dehydrogenase activity (GO:0004459); lactate metabolic process (GO:0006089); oxidoreductase complex (GO:1990204)

Components:
1. LDHAL6B (L-lactate dehydrogenase A-like 6B, UniProt Q9BYZ2), 4 copies

EC: 1.1.1.27
Rhea reactions: RHEA:23444
Reactome: R-HSA-6807601
Evidence: biological system reconstruction evidence based on inference from background scientific knowledge used in manual assertion (ECO:0005547)
References: PMID 18351441, PMID 33505966, PMID 31146503